C1b-C2b:*-*:C1b+C6a-C2b+C6a; C1b-C2b:*-*:C1b+N2b-C2b+N2b
KEGG reaction class RC01019 (atom-type changes at the reaction centre, the different atoms and the matched atoms)

Substrate-product pairs
3-Nitroacrylate / beta-Nitropropanoate

Reactions
beta-Nitropropanoate + NADP+ <=> 3-Nitroacrylate + NADPH + H+ (R03900)
